Fur regulon
Bacteroides coprophilus DSM 18228, RegPrecise 3

Biological process: Iron homeostasis
Effector: Iron ion, (Fe2+)
Regulator family: FUR
Regulator locus tag: BACCOPRO_03508
Regulog: Fur - Bacteroidaceae
Regulator type: Transcription factor
Regulation mode: repressor
Size: 1 genes in 1 operons
Method: comparative genomics reconstruction; positions are relative to the first gene's start codon

Regulated operons:
Operon feoB
  Site: ATTTAAAAACGATCTAAAT at -91 (score 6)
  feoB (BACCOPRO_00375): Ferrous iron transport protein B
